Transcriptional regulator LovE (gene LOVE, UniProt Q0C8L8, HMDBP13626); also called Lovastatin biosynthesis cluster protein E

Organism: Aspergillus terreus NIH2624
Specific function: Transcription factor that regulates the expression of the he gene cluster that mediates the biosynthesis of lovastatin (also known as mevinolin, mevacor or monacolin K), a hypolipidemic inhibitor of (3S)-hydroxymethylglutaryl-coenzyme A (HMG-CoA) reductase (HMGR).
Domains: Zn_clus (PF00172)

Associated metabolites
HMG-CoA

Gene Ontology
Cellular component: nucleus
Molecular function: zinc ion binding; DNA-binding transcription factor activity, RNA polymerase II-specific; DNA binding

References
PMID 10334994, PMID 6933445, PMID 29236027, PMID 29932104, PMID 19781329, PMID 18414850